Lipid A
Homo sapiens, Comparative Toxicogenomics Database, MeSH D008050

Lipid A results in increased expression of mRNA:
- IFNG, IL12A, IL12B, IL15, IL18 (PMID 16299289)

Lipid A results in increased expression of protein:
- CXCL8, IFNG (PMID 16299289)

Interactions in context:
- [Acetylmuramyl-Alanyl-Isoglutamine co-treated with Lipid A] results in increased expression of CXCL8 protein (PMID 16299289)
- [heptanoyl-gamma-D-glutamyl-L-meso-diaminopimelyl-D-alanine co-treated with Lipid A] results in increased expression of CXCL8 protein (PMID 16299289)
- [Acetylmuramyl-Alanyl-Isoglutamine co-treated with Lipid A] results in increased expression of IFNG mRNA (PMID 16299289)
- [Acetylmuramyl-Alanyl-Isoglutamine co-treated with Lipid A] results in increased expression of IFNG protein (PMID 16299289)
- [heptanoyl-gamma-D-glutamyl-L-meso-diaminopimelyl-D-alanine co-treated with Lipid A] results in increased expression of IFNG mRNA (PMID 16299289)
- [heptanoyl-gamma-D-glutamyl-L-meso-diaminopimelyl-D-alanine co-treated with Lipid A] results in increased expression of IFNG protein (PMID 16299289)
- [Acetylmuramyl-Alanyl-Isoglutamine co-treated with Lipid A] results in increased expression of IL12A mRNA (PMID 16299289)
- [Acetylmuramyl-Alanyl-Isoglutamine co-treated with Lipid A] results in increased expression of [IL12A protein binds to IL12B protein] (PMID 16299289)
- [heptanoyl-gamma-D-glutamyl-L-meso-diaminopimelyl-D-alanine co-treated with Lipid A] results in increased expression of IL12A mRNA (PMID 16299289)
- [heptanoyl-gamma-D-glutamyl-L-meso-diaminopimelyl-D-alanine co-treated with Lipid A] results in increased expression of [IL12A protein binds to IL12B protein] (PMID 16299289)
- Lipid A results in increased expression of [IL12A protein binds to IL12B protein] (PMID 16299289)
- [Acetylmuramyl-Alanyl-Isoglutamine co-treated with Lipid A] results in increased expression of IL12B mRNA (PMID 16299289)
- [heptanoyl-gamma-D-glutamyl-L-meso-diaminopimelyl-D-alanine co-treated with Lipid A] results in increased expression of IL12B mRNA (PMID 16299289)
- [Acetylmuramyl-Alanyl-Isoglutamine co-treated with Lipid A] results in increased expression of IL15 mRNA (PMID 16299289)
- [heptanoyl-gamma-D-glutamyl-L-meso-diaminopimelyl-D-alanine co-treated with Lipid A] results in increased expression of IL15 mRNA (PMID 16299289)
